Organism: Homo sapiens
Type: enzyme
Location: Single-pass type I membrane protein; Lysosome membrane
General function: Involved in transporter activity
Specific function: Transport of phosphorylated lysosomal enzymes from the Golgi complex and the cell surface to lysosomes. Lysosomal enzymes bearing phosphomannosyl residues bind specifically to mannose-6- phosphate receptors in the Golgi apparatus and the resulting receptor-ligand complex is transported to an acidic prelyosomal compartment where the low pH mediates the dissociation of the complex. This receptor also binds IGF2. Acts as a positive regulator of T-cell coactivation, by binding DPP4
Domains: CIMR (PF00878), fn2 (PF00040)

## Associated metabolites
Mannose 6-phosphate; D-Mannose (PMID 17139284, 17016423, 10592235)

## Gene Ontology
Component: intrinsic to membrane; integral to membrane; membrane part; cytoplasm; intracellular part; cell part
Function: binding; transporter activity; protein binding
Process: establishment of localization; transport

## References
PMID 14574404, PMID 19159218, PMID 19608861, PMID 18669648, PMID 19690332, PMID 18691976, PMID 19369195, PMID 17081983, PMID 18187866, PMID 19413330, PMID 17487921, PMID 18220336, PMID 17693683, PMID 18318008, PMID 12754519, PMID 19367720, PMID 10900005, PMID 11387475, PMID 2957598, PMID 2963003, PMID 9892739

Protein: Cation-independent mannose-6-phosphate receptor (gene IGF2R, UniProt P11717, HMDBP01754, locus 6q26); also called 300 kDa mannose 6-phosphate receptor, CD222 antigen, CI Man-6-P receptor, CI-MPR, IGF-II receptor, Insulin-like growth factor 2 receptor, Insulin-like growth factor II receptor, M6P/IGF2 receptor, M6P/IGF2R, M6PR, MPR 300